Mxd3 (MGI:MGI:104987)
GO-CAM causal activity model. Organism: Mus musculus.

Annotated activities:
- Mxd3 acts causally upstream of or within negative regulation of DNA-templated transcription [PMID 8521822]
- Mxd3 has protein binding; input Sin3a [PMID 8521822]
- Mxd3 has protein binding; input Max [PMID 10229200, PMID 8521822]
- Mxd3 has protein binding; input Sin3b [PMID 8521822]
Other statements:
- Mxd3 (contributes to DNA binding) [PMID 8521822]